Organism: Homo sapiens
Type: enzyme
EC: 1.1.1.300
Location: Membrane; Multi-pass membrane protein (Potential)
General function: Involved in oxidoreductase activity
Specific function: Catalyzes the reduction of all-trans-retinal to all-trans-retinol in the presence of NADPH.
Domains: adh_short (PF00106)

## Pathways
Retinol Metabolism (SMP00074); Retinol metabolism (map00830); Vitamin A Deficiency (SMP00336)

## Associated metabolites
NADPH; Vitamin A; NADP; Retinal

## Gene Ontology
Biological process: visual perception; retinol metabolic process
Cellular component: integral to membrane
Function: oxidoreductase activity; binding; catalytic activity
Molecular function: electron carrier activity; nucleotide binding; NADP-retinol dehydrogenase activity
Process: oxidation reduction; metabolic process

## References
PMID 15489334, PMID 16710414, PMID 17974005, PMID 12975309, PMID 9705317, PMID 11861404

Protein: Short-chain dehydrogenase/reductase 3 (gene DHRS3, UniProt O75911, HMDBP08892, locus 1p36.1); also called DD83.1, Retinal short-chain dehydrogenase/reductase 1, retSDR1